Cell cycle map: CYCLINH module
Atlas of Cancer Signalling Network. Organism: Homo sapiens.

CYCIN H module The phosphorylated form of CDK7, the CDK-activating kinase MNAT1 and cyclin H associate in a trimer referred to as CAK (Cyclin-dependent kinase Activating Kinase) (PMID:11355576). The complex phosphorylates and activates the kinases CDK1, CDK2, CDK4 and CDK6. CAK seems to intervene throughout the cycle (PMID:12459251; PMID:12814430).

Steps:
- CDK2:cyclin A2 [nucleus] => CDK2 {phosphorylated at Thr160}:cyclin A2 [nucleus] (catalysed by CDK7 {phosphorylated at Thr170}:cyclin H:MNAT1 [nucleus]; CDK activity activated by its phosphorylation by CAK-complex; PMID 11959850)
- CDK2:cyclin E1 [nucleus] => cyclin E1:CDK2 {phosphorylated at Thr160} [nucleus] (catalysed by CDK7 {phosphorylated at Thr170}:cyclin H:MNAT1 [nucleus]; CDK activity stimulated by its CAK-complex phosphorylation.; PMID 12459251, 12814430, 7629134)
- cyclin D1*/CDK6/CDKN1B (cyclin D1:CDK6:p27Kip1) [nucleus] => cyclin D1*/CDK6/CDKN1B (cyclin D1:CDK6 {phosphorylated at Thr}:p27Kip1) [nucleus] (catalysed by CDK7 {phosphorylated at Thr170}:cyclin H:MNAT1 [nucleus]; CDK activity stimulated by its CAK-complex phosphorylation.; PMID 12459251, 16782892)
- cyclin D1*/CDK4/CDKN1B (cyclin D1:CDK4:p27Kip1) [nucleus] => cyclin D1*/CDK4/CDKN1B (cyclin D1:CDK4 {phosphorylated at Thr172}:p27Kip1) [nucleus] (catalysed by CDK7 {phosphorylated at Thr170}:cyclin H:MNAT1 [nucleus]; CDK activity stimulated by its CAK-complex phosphorylation.; PMID 12459251, 12814430, 16782892)
- cyclin H [nucleus] + CDK7 [nucleus] + MNAT1 [nucleus] => CDK7:cyclin H:MNAT1 [nucleus] (association)
- CDK7:cyclin H:MNAT1 [nucleus] => CDK7 {phosphorylated at Thr170}:cyclin H:MNAT1 [nucleus] (CDK7 activation by its phosphorylation at Thr-170; PMID 11355576)
- CDC2/cyclin B1 (CDC2:cyclin B1) [nucleus] => cyclin B1*/CDC2 (cyclin B1:CDC2 {phosphorylated at Thr161}) [nucleus] (catalysed by CDK7 {phosphorylated at Thr170}:cyclin H:MNAT1 [nucleus]; CDK activity stimulated by its CAK-complex phosphorylation.; PMID 12459251, 12814430, 7799941)

Genes: CDK2, CCNA1, CCNA2, CCNE1, CCNE2, CCND1, CCND2, CCND3, CDK6, CDK4, CDKN1B, CDK1, CCNB1, CCNB2, CCNB3, CDK7, CCNH, MNAT1